Left side:
- L-arginyl-[protein]: GENERIC:10532; reactive part L-arginine residue (CHEBI:29965)
- methylglyoxal: CHEBI:17158; formula C3H4O2, charge 0; SMILES CC(=O)C=O
Right side:
- N(omega)-(1-hydroxy-2-oxopropyl)-L-arginyl-[protein]: GENERIC:12428; reactive part N(omega)-(1-hydroxy-2-oxopropyl)-L-arginine residue (CHEBI:131708)
Reaction SMILES (left to right): *N[C@@H](CCCNC(N)=[NH2+])C(*)=O.[H]C(=O)C(C)=O>>*N[C@@H](CCCNC(=[NH2+])NC(O)C(C)=O)C(*)=O
Status: approved, chemically balanced.

Literature: PMID:20963454, PMID:23334546, PMID:25416785, PMID:29231845, PMID:18533367

These participants make up RHEA:57176: L-arginyl-[protein] + methylglyoxal = N(omega)-(1-hydroxy-2-oxopropyl)-L-arginyl-[protein]
Cross-references: EcoCyc RXN-17629; MetaCyc RXN-17629
Comment: This reaction can occur spontaneously.
